Neopentalenolactone biosynthesis: steps and enzymes across species

Class: Antibiotic biosynthesis. Curated in 1 organisms.

Members:
- Pentalenic acid synthase (EC 1.14.15.11), 1 protein: 1-deoxypentalenate + reduced 2[4Fe-4S]-[ferredoxin] + O2 + 2 H(+) = pentalenate + oxidized 2[4Fe-4S]-[ferredoxin] + H2O
- Pentalenene synthase (EC 4.2.3.7), 1 protein: (2E,6E)-farnesyl diphosphate = pentalenene + diphosphate
- Pentalenolactone F synthase (EC 1.14.11.36, 1.14.11.-), 1 protein: pentalenolactone D + 2 2-oxoglutarate + 2 O2 = pentalenolactone F + 2 succinate + 2 CO2 + H2O
- Neopentalenolactone D synthase (EC 1.14.13.171), 1 protein: 1-deoxy-11-oxopentalenate + NADPH + O2 + H(+) = neopentalenolactone D + NADP(+) + H2O
- 1-deoxy-11-beta-hydroxypentalenate dehydrogenase (EC 1.1.1.340), 1 protein: 1-deoxy-11beta-hydroxypentalenate + NAD(+) = 1-deoxy-11-oxopentalenate + NADH + H(+)
- 1-deoxypentalenic acid 11-beta-hydroxylase (EC 1.14.11.35), 1 protein: 1-deoxypentalenate + 2-oxoglutarate + O2 = 1-deoxy-11beta-hydroxypentalenate + succinate + CO2
- Pentalenene oxygenase (EC 1.14.15.32), 1 protein: pentalenene + 4 reduced [2Fe-2S]-[ferredoxin] + 2 O2 + 4 H(+) = pentalen-13-al + 4 oxidized [2Fe-2S]-[ferredoxin] + 3 H2O
